Regulog: yybP-ykoY - Corynebacteriaceae
Species: Corynebacteriaceae
Database: RegPrecise 3
Regulator family: RF00080
Regulator type: RNA regulatory element
Genomes: Corynebacterium efficiens YS-314 (1 genes); Corynebacterium glutamicum ATCC 13032 (4 genes); Corynebacterium diphtheriae NCTC 13129 (1 genes); Corynebacterium jeikeium K411 (1 genes); Corynebacterium urealyticum DSM 7109 (1 genes); Corynebacterium aurimucosum ATCC 700975 (1 genes); Corynebacterium amycolatum SK46 (1 genes); Corynebacterium kroppenstedtii DSM 44385 (1 genes)

Regulated gene orthologs, most conserved first:
- ykoY (Membrane protein TerC, possibly involved in tellurium resistance): 8 of 8 genomes (CE1859, cg2157, DIP1460, jk1125, cur_0865, cauri_1511, CORAM0001_0829, ckrop_1121)
- COG1971 (Putative membrane protein): 1 of 8 genomes (cg1660)
- COG0530 (Sodium/calcium exchanger family membrane protein, COG0530): 1 of 8 genomes (cg2785)
- COG1321 (Transcriptional regulator, COG1321): 1 of 8 genomes (cg2784)
